Acsl4 (Long-chain-fatty-acid--CoA ligase 4, O35547), Rattus norvegicus

Lipid metabolism enzyme curated in SwissLipids (SLP:000001679). Curated reactions: 8.

- 1 CoA + 1 8,9-epoxy-(5Z,11Z,14Z)-eicosatrienoate + 1 ATP => 1 diphosphate + 1 8,9-epoxy-(5Z,11Z,14Z)-eicosatrienoyl-CoA + 1 AMP [RHEA:52009]
- 1 ATP + 1 11,12-epoxy-(5Z,8Z,14Z)-eicosatrienoate + 1 CoA => 1 AMP + 1 diphosphate + 1 11,12-epoxy-(5Z,8Z,14Z)-eicosatrienoyl-CoA [RHEA:52013]
- 1 CoA + 1 14,15-epoxy-(5Z,8Z,11Z)-eicosatrienoate + 1 ATP => 1 14,15-epoxy-(5Z,8Z,11Z)-eicosatrienoyl-CoA + 1 diphosphate + 1 AMP [RHEA:52017]
- 1 5,6-epoxy-(8Z,11Z,14Z)-eicosatrienoate + 1 CoA + 1 ATP => 1 AMP + 1 5,6-epoxy-(8Z,11Z,14Z)-eicosatrienoyl-CoA + 1 diphosphate [RHEA:52089]
- ATP + CoA + (5Z,8Z,11Z,14Z)-eicosatetraenoate => (5Z,8Z,11Z,14Z)-eicosatetraenoyl-CoA + AMP + diphosphate [RHEA:19714]
- 1 ATP + 1 5-hydroxy-(6E,8Z,11Z,14Z)-eicosatetraenoate + 1 CoA => 1 5-HETE-CoA + 1 AMP + 1 diphosphate [RHEA:52109]
- 1 12-hydroxy-(5Z,8Z,10E,14Z)-eicosatetraenoate + 1 CoA + 1 ATP => 1 diphosphate + 1 AMP + 1 12-hydroxy-(5Z,8Z,10E,14Z)-eicosatetraenoyl-CoA [RHEA:52113]
- 1 ATP + 1 15-hydroxy-(5Z,8Z,11Z,13E)-eicosatetraenoate + 1 CoA => 1 AMP + 1 diphosphate + 1 15-hydroxy-(5Z,8Z,11Z,13E)-eicosatetraenoyl-CoA [RHEA:52117]